Organism: Homo sapiens

Components:
- magnesium(2+) (CHEBI:18420), 2 copies
- PDPR (Pyruvate dehydrogenase phosphatase regulatory subunit, mitochondrial, UniProt Q8NCN5)
- PDP1 ([Pyruvate dehydrogenase [acetyl-transferring]]-phosphatase 1, mitochondrial, UniProt Q9P0J1), 1 copy

Disease: Pyruvate dehydrogenase phosphatase deficiency (PDP deficiency) [MONDO:0012120]: results in lactic acidosis leading to neurological dysfunction in the neonatal period.
EC: 3.1.3.43
Rhea reactions: RHEA:12669
Reactome: R-HSA-204162
Evidence: biological system reconstruction evidence based on inference from background scientific knowledge used in manual assertion (ECO:0005547)
References: PMID 6293549, PMID 31392110

Complex: Mitochondrial pyruvate dehydrogenase serine/threonine phosphatase complex
Complex Portal accession: CPX-6261
Also called: Pyruvate dehydrogenase (lipoamide) phosphatase complex; PDP1 complex

Serine/threonine phosphatase complex believed to activate the pyruvate dehydrogenase (E1) subunit of the pyruvate dehydrogenase complex (CPX-6233/CPX-6242) by dephosphorylating PDHA1/PDHA2 (P08559/P29803).

Properties: PDPR appears to regulate the activity of PDP1 by blocking and distorting its active site and potentially decreasing the sensitivity of PDP1 to magnesium ions.

Gene Ontology: mitochondrion (GO:0005739); [pyruvate dehydrogenase (lipoamide)] phosphatase activity (GO:0004741); protein serine/threonine phosphatase activity (GO:0004722); pyruvate dehydrogenase (lipoamide) phosphatase complex (GO:0045253)